phosphatidylcholine acyl editing

Organisms with evidence: Carthamus tinctorius
Source: PlantCyc 17.0

Reactions in order:
1. a phosphatidylcholine + H2O => a 1-lysophosphatidylcholine + a fatty acid + H+ (EC 3.1.1.32; PHOSPHOLIPASE-A1-RXN)
   enzyme: phospholipase A1 [Arabidopsis thaliana], encoded by AT3G03310
   enzyme: phospholipase A1 [Arabidopsis thaliana], encoded by AT1G05800; located in chloroplast; evidence: PMID 18267087. Note: DGL (AT1G05800) is a DAD1 (AT2G44810) homolog. Its phospholipase A1 activity was demonstrated in vitro. In the in vitro assay, DGL was also shown had galactolipase activities towards DGDG and MGDG. The activities with DGDG and MGDG were 3 fold higher and 20% lower, respectively, when compared with the substrate phosphatidylcholine. DGL and DAD1 are the only two phospholipase A1 enzymes involved in jasmonic acid biosynthesis.
   enzyme: phospholipase A1 [Arabidopsis thaliana], encoded by AT4G16820, AT1G06800, AT2G30550; located in chloroplast; evidence: PMID 19682287. Note: Purified recombinant protein was assayed for acylhydrolase activities. The enzyme hydrolyzed phosphatidylcholine, glycolipids (MGDG and DGDG) as well as triacylglycerol.
   enzyme: phospholipase A1 [Arabidopsis thaliana], encoded by AT2G44810; located in chloroplast; evidence: PMID 11595796, 18267087. Note: DAD1 is a sn-1-specific phospholipase. The hydrolytic activity of DAD1 with phosphatidylcholine was demonstrated in vitro. In in vitro assay, DAD1 also had galactolipase activities towards DGDG and MGDG. However the activities with DGDG and MGDG were 50% and 20% lower, respectively, when compared with phosphatidylcholine. DAD1 is involved in JA biosynthesis.
   enzyme: phospholipase A1 [Arabidopsis thaliana], encoded by AT1G51440; evidence: PMID 19682287. Note: Purified recombinant protein was assayed for acylhydrolase activities. The enzyme hydrolyzed phosphatidylcholine, glycolipids (MGDG and DGDG) as well as triacylglycerol.
   enzyme: phospholipase A1 [Arabidopsis thaliana], encoded by AT2G31690; located in chloroplast; evidence: PMID 17259290. Note: The cDNA encoding triacylglycerol lipase has been identified and characterized in Arabidopsis thaliana. The molecular function of hydrolyzing long chain triacylglyceride has been demonstrated by recombinant expression and characterization of the protein in E. coli. The triacylglycerol lipase is localized in plastoglobuli within the chloroplast stroma. It has been shown that transgenic Arabidopsis plants expressing a antisense construct of the gene are stunted and have severely disorganized thylakoids. It has been concluded that At2g31690 encodes for a triacylglycerol lipase that is involved in both leaf senescence and maintaining the structural integrity of the chloroplast.
   enzyme: phospholipase A1 [Arabidopsis thaliana], encoded by AT1G61850; evidence: PMID 17475618. Note: The At1G61850 encoded acyl hydrolase accepts a broad range of substrates. Among all, oxylipin-containing glycolipids MGDG and DGDG are the best substrates, followed by non-oxylipin MGDG and DGDG, and to a less extend PG. Among the phospholipids, PG is by far the best substrate, followed by PI, PC, and PE with a sn-1 hydrolysis preference. Also accepts PA and PS but with a sn-2 hydrolysis preference.
2. a phosphatidylcholine + H2O => a 2-lysophosphatidylcholine + a fatty acid + H+ (EC 3.1.1.4; PHOSPHOLIPASE-A2-RXN)
   enzyme: phospholipase A2 [Arabidopsis thaliana], encoded by AT2G06925, AT4G29460; evidence: PMID 16140037. Note: Plant PLA2s can be classified into two groups, the secretory and the patatin-like. The secretory group is sn-2-specific, whereas the patatin-like PLA2s can also hydrolyze the sn-1 acyl groups of phospholipids. There are four members of the Arabidopsis secretory PLA2s. PLA2-alpha exhibits an acyl preference for linoleoyl over palmitoyl, whereas PLA2-beta has an opposite preference. Neither PLA2-gamma nor PLA2-delta has any specific acyl preference. PLA2-alpha and beta also displayed slight headgroup preference for phosphatidylethanolamine (PE) over phosphatidylcholine (PC). PLA2-gamma and delta had strong preference for PE over PC.
   enzyme: phospholipase A [Arabidopsis thaliana], gene not recorded; evidence: PMID 12226489. Note: The enzyme activity of AtPLA IVA in hydrolyzing phosphotidylcholine was proved in E.coli. The Arabidopsis phospholipase AtPLA IVA is a patatin-like phospholipase. It hydrolyzes both sn-1 and sn-2 acyl groups of phospholipids. The enzyme activity of AtPLA IVA was proved in E.coli.
3. a long-chain fatty acid + coenzyme A + ATP => a long-chain fatty acyl-CoA + pyrophosphate + AMP (EC 6.2.1.3; RXN-7904)
   enzyme: acyl-CoA synthetase [Arabidopsis thaliana], encoded by AT3G05970, AT1G77590
   enzyme: long-chain-fatty-acid-CoA ligase [Arabidopsis thaliana], encoded by AT4G11030, AT5G27600, AT1G77590, AT2G04350, AT2G47240, AT1G64400, AT4G23850
   enzyme: acyl-CoA synthetase [Arabidopsis thaliana], encoded by AT1G49430; evidence: PMID 12177484, 14973169. Note: The Arabidopsis genome contains nine functional genes encoding long-chain acyl-CoA synthetase - LACS1, LACS2, LACS3, LACS4, LACS5, LACS6, LACS7, LACS8 and LACS9. Genetic and biochemical evidence have sorted the physiological roles of some of them. LACS2 is required for cutin biosynthesis. LACS2 was shown to activate the cutin monomer 16-hydroxypalmitate. The resulted 16-hydroxypalmitoyl-CoA is a substrate for the second hydroxylation to yield another cutin monomer, 10,16-dihydroxypalmitate. The LACS2 mutant shows defects in the cutin layer. Mutant plants have reduced leaf size, reduced seed production, and lower rates of seed germination and seedling growth.
   enzyme: long-chain-fatty-acid-CoA ligase [Arabidopsis thaliana], encoded by AT1G49430; evidence: PMID 12177484, 14973169. Note: The Arabidopsis genome contains nine functional genes encoding long-chain acyl-CoA synthetase - LACS1, LACS2, LACS3, LACS4, LACS5, LACS6, LACS7, LACS8 and LACS9. Genetic and biochemical evidence have sorted the physiological roles of some of them. LACS2 is required for cutin biosynthesis. LACS2 was shown to activate the cutin monomer 16-hydroxypalmitate. The resulted 16-hydroxypalmitoyl-CoA is a substrate for the second hydroxylation to yield another cutin monomer, 10,16-dihydroxypalmitate. The LACS2 mutant shows defects in the cutin layer. Mutant plants have reduced leaf size, reduced seed production, and lower rates of seed germination and seedling growth.
   enzyme: acyl-CoA synthase [Arabidopsis thaliana], encoded by ACOS5 (AT1G62940); located in cytoplasm; evidence: PMID 19218397. Note: ACOS5 (AT1G62940) is an acyl-CoA synthase and is preferentially expressed in the flowers. It is proposed to be involved in sporopollenin monomer biosynthesis. ACOS5 mutant produced no pollen in mature anthers. Pollen wall formation was severely compromised with an apparently lack of sporopollenin. In vitro enzyme assay of the recombinant protein indicated broad substrate specificity for medium- to long-chain fatty acids, with a preference for substituted fatty acids carrying a hydroxyl group at position C8 to C16.
   enzyme: long-chain-fatty-acid—CoA ligase [Botryococcus braunii], encoded by FX056196; evidence: PMID 1898004, 22257857. Note: The enzymatic activity has been observed in a microsomal fraction of Botryococcus braunii BOT88-2. While the enzyme has not been purified, its expression has been assessed using real-time PCR quantification. Expression levels in the alkane-producing strain Botryococcus braunii BOT88-2 were about 4 times higher thsan in the botryococcene-producing strain Botryococcus braunii BOT22. A partial mRNA sequence for the gene encoding the enzyme was obtained by PCR amplification using primers designed based on available ESTs.
   follows step 1
4. a phosphatidylcholine + coenzyme A <=> an acyl-CoA + a 2-lysophosphatidylcholine (EC 2.3.1.23; 2.3.1.23-RXN)
   enzyme: acyl-CoA:lysophosphatidylcholine acyltransferase [Carthamus tinctorius], gene not recorded
   follows step 1, 2

Genes (22): AT3G03310, AT1G05800, AT4G16820, AT2G44810, AT1G51440, AT1G06800, AT2G31690, AT1G61850, AT2G30550, AT2G06925, AT4G29460, AT3G05970, AT4G11030, AT1G49430, AT5G27600, AT1G77590, ACOS5, AT2G04350, AT2G47240, AT1G64400, AT4G23850, FX056196

Identifier: PWY-6803
Pathway class: Fatty Acid and Lipid Biosynthesis
Linked pathways: a long-chain acyl-CoA -> diacylglycerol and triacylglycerol biosynthesis; an acyl-CoA -> diacylglycerol and triacylglycerol biosynthesis
Expected taxonomic range: Spermatophyta
References: PMID 19329563, 6497849

Summary:
Triacyglycerols (TAG) from vegetable oils are a major source of essential fatty acids in human diet, namely polyunsaturated fatty acids (PUFA) linoleate (18:2) and linolenate (18:3). In oilseeds, TAG is synthesized via the Kennedy pathway, where the precursor diacylglycerol (DAG) is de novo synthesized from glycerol-3-phosphate. In addition to the Kennedy pathway, there are several other paths supplying DAG for TAG biosynthesis during seed development in plants [PMID 19329563]. They involve a reverse activity of CDP-choline:1,2-diacylglycerol cholinephosphotransferas, and/or a novel enzyme phosphatidylcholine:diacylglycerol cholinephosphotransferase. Since further desaturation of 18:1 to form 18:2 and 18:3 occurs mainly in phosphatidylcholine (PC), these alternative paths can provide PC-derived DAG species which are enriched in PUFA for TAG synthesis. Further more, an acyl editing (acyl exchange) mechanism also exists that can further enrich PUFA in oilseed TAG [PMID 19329563]. Acyl exchange between acyl-CoA and PC has been detected in a number of plant species including microsomal preparations of developing safflower cotyledons [PMID 6497849] and developing soybean embryos [PMID 19329563]. Further experiments are required to reveal whether a reverse activity of acyl-CoA:lysophosphatidylcholine acyltransferase (LPCAT, 2.3.1.23) or a phospholipase A (3.1.1.4, 3.1.1.32), or both are involved in acyl-CoA and lysophosphatidylcholine generation [PMID 19329563]. In either case, PC-derived acyl-CoAs, which are rich in PUFA, can feed into the Kennedy pathway for TAG synthesis. Lysophosphatidylcholines can be converted back to PC to replenish the PC pool by the forward reaction of 2.3.1.23. In addition, in the forward reaction de novo synthesized acyl-CoAs can be incorporated into PC.
